Automatic matches of the figure's words to Homo sapiens gene names (unchecked): FAS, FASN, TMED7, LINC01194, SLC7A2, GIT2, TRPV5, HMGA1, MSX2, FDFT1

Caption: Squalene biosynthesis in Y. lipolytica on various carbon sources, such as glucose, glycerol, and free fatty acids (FAs) from waste cooking oil (WCO). Black arrows indicate the endogenous squalene biosynthetic pathway metabolic pathway; target genes denoted in red were overexpressed in this study. The enzymatic activity of squalene oxidase ERG1 denoted in blue can be inhibited by terbinafine. Genes: HMGR, HMG-CoA reductase; ERG20, farnesyl pyrophosphate synthase; ERG9, squalene synthase; MFE1, multifunctional enzyme; POT1, peroxisomal thiolase; DGA1, diacylglycerol acyltransferase; CAT2, peroxisomal carnitine acetyltransferases; ERG1, squalene epoxidase. (For interpretation of the references to colour in this figure legend, the reader is referred to the Web version of this article.)
Paper: Sustainable biosynthesis of squalene from waste cooking oil by the yeast Yarrowia lipolytica. Shuhui Wang, et al. Metab Eng Commun. 2024 Jun;18:e00240. PMC11214311, F1
Pathway figure: Sustainable biosynthesis of squalene from waste cooking oil by the yeast Yarrowia lipolytica
